A biosynthetic gene cluster
Organism: Streptomyces hygroscopicus subsp. limoneus (NCBI taxon 264445)
Biosynthetic class: other, cyclitol; saccharide
Locus: DQ223652.1
Annotation: completeness unknown, quality questionable.

Genes, in cluster order
vldT (ABC67260.1; 146 aa, + strand): VldT
vldU (ABC67261.1; 257 aa, - strand): probable membrane protein
vldV (ABC67262.1; 200 aa, - strand): VldV
vldW (ABC67263.1; 365 aa, - strand): putative oxidoreductase. predicted role: biosynthetic, additional; domains 2OG-FeII_Oxy
vldX (ABC67264.1; 350 aa, - strand): putative metalloisomerase
vldC (ABC67265.1; 351 aa, - strand): putative sugar kinase. predicted role: other
vldB (ABC67266.1; 373 aa, - strand): putative nucleotidyltransferase. predicted role: biosynthetic, additional; domains NTP_transf_3
vldA (ABC67267.1; 412 aa, - strand): 2-epi-5-epi-valiolone synthase. predicted role: biosynthetic; domains salQ, ValA, DHQ_synthase
vldD (ABC67268.1; 294 aa, + strand): VldD. predicted role: biosynthetic, additional; domains RmlD_sub_bind
vldE (ABC67269.1; 497 aa, + strand): putative glycosyltransferase
vldF (ABC67270.1; 433 aa, + strand): putative aminotransferase. predicted role: biosynthetic, additional; domain order Aminotran_3
vldG (ABC67271.1; 331 aa, + strand): putative dehydrogenase. predicted role: biosynthetic, additional; domains ADH_N
vldH (ABC67272.1; 213 aa, + strand): VldH. predicted role: biosynthetic, additional
vldI (ABC67273.1; 611 aa, - strand): glucoamylase
vldJ (ABC67274.1; 394 aa, - strand): putative transport protein
vldK (ABC67275.1; 453 aa, - strand): putative glycosyltransferase. predicted role: biosynthetic, additional; domains Glycos_transf_2
vldL (ABC67276.1; 282 aa, - strand): VldL
vldM (ABC67277.1; 359 aa, - strand): putative oxidoreductase. predicted role: biosynthetic, additional
vldN (ABC67278.1; 250 aa, - strand): putative dehydrogenase. predicted role: biosynthetic, additional; domain order PKS_KR
vldO (ABC67279.1; 214 aa, - strand): putative O-methyltransferase. predicted role: biosynthetic, additional; domains Methyltransf_3, PCMT
vldP (ABC67280.1; 611 aa, - strand): putative oligopeptidase
vldR (ABC67281.1; 323 aa, - strand): putative arginase-related hydrolase

References: PMID 16725283

This cluster makes validamycin A (MIBiG BGC0000723).

Compounds
validamycin A: C20H35NO13, 497.2108 Da; SMILES C1[C@@H]([C@H]([C@@H](C([C@H]1N[C@H]2C=C([C@H]([C@@H]([C@H]2O)O)O)CO)O)O)O[C@H]3C(C([C@@H](C(O3)CO)O)O)O)CO; bioactivity: antifungal; database ids npatlas:NPA021209